Possible Homo sapiens genes, matched automatically to the figure's text: SHH, SMO, SUFU

Caption: Sonic hedgehog (SHH) pathway. The PTCH1 gene encodes for a receptor protein of the SHH pathway, the Patched1 (PTCH1) receptor. PTCH1 receptor is allocated in the cell plasma membrane and functions as a receptor for ligands of the SHH proteins. PTCH1 receptor constitutively inhibits the next step in SHH pathway. The protein SHH ligand binds to PTCH1 receptor, resulting in a complex in which PTCH1 receptor becomes inhibited releasing the downstream signalling pathway. PTCH1 gene is a tumour suppressor gene as PTCH1 receptor inhibits smoothened (SMO), a seven-transmembrane G-coupled protein receptor expressed by the SMO gene located in chromosome 7q32, which acts as signal transducer of SHH pathway. SMO behaviour is consistent with a proto-oncogene. Activated SMO internalises from plasma membrane and releases GLI proteins from SUFU inhibition which is expressed by SUFU gene located in chromosome 10q24-q25. GLI proteins comprise the transcription factors GLI1, GLI2 and GLI3 which are brought into the cell nucleus. GLI1 protein is a transcriptional activator, while GLI2 and GLI3 proteins may function as activators or as repressors. They have DNA-binding zinc-fingers and activate target genes involved in cell growth and proliferation (PDGFRA, Fox family genes, MYC, cyclins, CTNNB1-, β-catenin- and RUNX3) (from Madan et al., 2010 , mod.).
Paper: Head and neck cutaneous basal cell carcinoma: what should the otorhinolaryngology head and neck surgeon care about?. António Castanheira, et al. Acta Otorhinolaryngol Ital. 2020 Feb;40(1):5-18. PMC7147542, F2
Pathway figure: Sonic hedgehog (SHH) pathway
